iSynCJ816: Transport, Peroxisomal
Organism: Synechocystis sp. PCC 6803
2 reactions.
The model file names no subsystems; reactions are grouped by the subsystem or pathway that their identifiers have in BiGG, VMH, KEGG or MetaCyc, so a group may be only a fragment of its pathway.

1. H transporter, peroxisome (Htx)
   H+ [cytosol] ⇌ H+ [peroxisome/glyoxysome]

2. O2 transport glycosome (O2tp)
   O2 [cytosol] → O2 [peroxisome/glyoxysome]